# Fibroblast growth factor receptor 4 (gene FGFR4, UniProt P22455, HMDBP01234, locus 5q35.1-qter); also called CD334 antigen, FGFR-4

Organism: Homo sapiens
Type: enzyme
EC: 2.7.10.1
Location: Membrane; Single-pass type I membrane protein
General function: Involved in protein kinase activity
Specific function: Receptor for acidic fibroblast growth factor. Does not bind to basic fibroblast growth factor. Binds FGF19
Domains: Pkinase_Tyr (PF07714), I-set (PF07679)

## Associated metabolites
Adenosine triphosphate; ADP; Diacylglycerol; Bile acid

## Gene Ontology
Component: integral to membrane; intrinsic to membrane; membrane part; cell part
Function: protein kinase activity; protein tyrosine kinase activity; transmembrane receptor protein tyrosine kinase activity; fibroblast growth factor receptor activity; catalytic activity; binding; transferase activity; transferase activity, transferring phosphorus-containing groups; kinase activity; protein binding; atp binding; adenyl ribonucleotide binding; adenyl nucleotide binding; purine nucleoside binding; nucleoside binding
Process: enzyme linked receptor protein signaling pathway; transmembrane receptor protein tyrosine kinase signaling pathway; fibroblast growth factor receptor signaling pathway; regulation of cell proliferation; positive regulation of cell proliferation; metabolic process; biological regulation; regulation of biological process; cellular metabolic process; regulation of cellular process; phosphorus metabolic process; phosphate metabolic process; signaling; signaling pathway; cell surface receptor linked signaling pathway; phosphorylation; protein amino acid phosphorylation

## References
PMID 15489334, PMID 18691976, PMID 15340161, PMID 17344846, PMID 1709094, PMID 7680645, PMID 10631118, PMID 9457674, PMID 2247464